Caption: Main mechanisms of action of marine natural products (MNPs) on colon and pancreatic cancer. Caspase activation pathway: Caspases are a family of protease enzymes that play essential roles in apoptosis, and they can be activated by the mitochondrial pathway. The permeability of the mitochondrial outer membrane is the key mechanism for caspase activation. Release of mitochondrial components, such as cytochrome c, leads to caspase-9 activation, which leads to activation of downstream caspases (-3, -6, and -7) and induction of apoptosis. Pro-apoptotic and anti-apoptotic members of the Bcl-2 protein family control the permeability of the outer mitochondrial membrane and regulate the release of the mitochondrial intermembrane space constituents, including cytochrome c. MNPs interact with tubulin, causing antimitotic activity. Microtubules are cytoskeletal elements that play an important role in many cellular functions, including cell division. Cell cycle arrest: The cell cycle is a four-stage process. In the G1, G2, and M stages, the integrity of DNA is assessed by cyclin-dependent kinases (CDKs). Any disruption to these stages causes cell cycle arrest, which leads to apoptosis. In addition, p53 can induce S phase or G2/M arrest via P21 inhibition of CDKs. The presence of reactive oxygen species (ROS) leads to cell cycle arrest at the G2/M phase, followed by DNA damage accumulation and induction of apoptosis. X-linked and survivin are members of the inhibitor of apoptosis protein family, and they prevent apoptosis by binding to caspases, including initiators and effectors, and thereby protect them from cleavage and activation. The thioredoxin (TRX) system is expressed in all living cells and has a variety of biological functions. It helps tumor cells evade apoptosis through binding to the apoptosis signal regulating kinase (ASK1) directly and to the tumor suppressor PTEN.
Paper: Natural Products of Marine Origin for the Treatment of Colorectal and Pancreatic Cancers: Mechanisms and Potential. Nasrin Fares Amer, et al. Int J Mol Sci. 2022 Jul;23(14):8048. PMC9323154, F2
Pathway figure: Natural Products of Marine Origin for the Treatment of Colorectal and Pancreatic Cancers: Mechanisms and Potential
